Diagram of WNT (Wingless-type) signaling pathway
Frizzled Receptors as Potential Therapeutic Targets in Human Cancers. Chui-Mian Zeng, et al. Int J Mol Sci. 2018 May;19(5):1543. PMC5983605, F2

Diagram of WNT (Wingless-type) signaling pathway. OMP-54F28 and sFZD7 act as decoy receptors to reduce the binding of ligands and receptors. The anti-FZD antibody binds to the conserved epitope of extracellular domain of FZDs to form a ligand-receptor complex, preventing the WNT ligands from interacting with FZDs. The small molecule compound SRI37892 targets the transmembrane of FZD7 and block WNT signal transmission. Small interfering peptides RHPDs (Rhodamine-tagged heptapeptide protein transduction domain for binding DVL) and Small molecule inhibitor FJ9 disrupt the joint of FZD7 and DVL. The DVL is not activated so that the WNT signal is unable to be transmitted into the cell. Abbreviations: FZDAb: FZD antibodies; CK1: casein kinase 1; APC: adenomatous polyposis coli; GSK3β: glycogen synthase kinase-3β; DVL: Dishevelled.

Possible Homo sapiens genes, matched automatically to the figure's text: LRP6, LRP5, AN, APC, GSK3B, CTNNB1
